# (Gal)1 (GlcNAc)1 (Man)1 (Neu5Ac)1
KEGG glycan G11390

Properties:
  Mass: 836.8
  Composition: (Gal)1 (GlcNAc)1 (Man)1 (Neu5Ac)1

Cross-references:
  GlyTouCan: G43761FR
  JCGGDB: JCGG-STR015538

References:
  Chai W et al. High prevalence of 2-mono- and 2,6-di-substituted manol-terminating sequences among O-glycans released from brain glycopeptides by reductive alkaline hydrolysis. Eur J Biochem 263:879-88 (1999) PMID:10469154
  Kogelberg H et al. NMR studies of mannitol-terminating oligosaccharides derived by reductive alkaline hydrolysis from brain glycoproteins. Carbohydr Res 331:393-401 (2001) PMID:11398981
